DDB1 (damage specific DNA binding protein 1)
Homo sapiens, PhosphoSitePlus regulatory sites

Protein type: DNA repair, damage
UniProt: Q16531

Modified sites with a known effect (2):
- Y316 phosphorylation: SIAECLTyLDNGVVF | domain MMS1_N | function: molecular association, regulation | protein binding: DDA1 (induced) | note: ubiquitination of CRL4 substrates | PMID 28087699
- S645 phosphorylation: LRTFRSLsTTNVFAC | function: molecular association, regulation | protein binding: G-beta 2 (disrupted) | PMID 25982117
